Caption: Regulation of actinorhodin biosynthetic pathway in S. coelicolor A3. The organization of the actinorhodin biosynthetic gene cluster (22 kbp) is shown. 1× Acetyl-CoA and 7× malonyl-CoA creates the long carbon skeleton by actI. Then, the carbon backbone is cyclized to form a (S)-DNPA by actIII, actIV, actVI-1, actVI-3, and actVII, and modified to DHK by actVI-2, actVI-4, and actVA-6. Two DHK molecules finally produce actinorhodin through dimerization by actVB and actVA-5. The biosynthesis of blue-pigmented polyketide antibiotic actinorhodin was inactivated by targeting actI and actVB by CRISPR/Cas9 [] Red arrows indicate sgRNA targets.
Paper: Applications of CRISPR/Cas System to Bacterial Metabolic Engineering. Suhyung Cho, et al. Int J Mol Sci. 2018 Apr;19(4):1089. PMC5979482, F3
Pathway figure: Regulation of actinorhodin biosynthetic pathway in S
